potassium diazoacetate
Homo sapiens, Comparative Toxicogenomics Database, MeSH C120482

Potassium diazoacetate results in increased mutagenesis of gene:
- TP53 (PMID 16926174)
